manganese oxidation II (MetaCyc pathway; reactions matched in BKMS-react)

- ferroxidase (EC 1.16.3.1) [Homo sapiens CP, FXN, FTH1, FTMT, HEPH, HEPHL1; Mus musculus Cp, Fxn, Fth1, Ftmt, Heph, Hephl1; Saccharomyces cerevisiae S288C FET3, YFH1; Escherichia coli K-12 bfr; Arabidopsis thaliana FH, FER1, FER2, FER3, FER4]; manganese oxidase (EC 1.16.3.3); no enzyme assigned; manganese peroxidase (EC 1.11.1.13); versatile peroxidase (EC 1.11.1.16); dye decolorizing peroxidase (EC 1.11.1.19): 2 Mn(II) + 2 H+ + H2O2 = 2 Mn(III) + 2 H2O
   note: natural substrates
   ids: KEGG R00011; MetaCyc MANGANESE-PEROXIDASE-RXN,RXN-11646; SABIO-RK 6477; BRENDA BR40497,BR52155
- manganese oxidase (EC 1.16.3.3); no enzyme assigned: 4 Mn3+ + O2 + 6 H2O = 4 MnIVO2 + 12 H+
   note: natural substrates
   ids: MetaCyc RXN-11645; BRENDA BR52156
Gene names in square brackets are Swiss-Prot proteins with that EC number.